Disease: Chronic myelomonocytic leukemia
KEGG disease H02411
Category: Cancer

Chronic myelomonocytic leukemia (CMML) is a clonal hematopoietic stem cell disorder associated with peripheral blood monocytosis, with an inherent risk for leukemic transformation. CMML has overlapping features of myelodysplastic syndromes (MDS) and myeloproliferative neoplasms (MPN). Gene mutations are seen in >90% of patients, with common abnormalities involving; epigenetic regulators (TET2  -60% and ASXL1 -40%), spliceosome components (SRSF2 -50%), transcription factors (RUNX1 -15%) and cell signaling (RAS -30%, CBL -15%).

Genes:
  TET2 (mutation) (tet methylcytosine dioxygenase 2)
  ASXL1 (mutation) (ASXL transcriptional regulator 1)
  SRSF2 (mutation) (serine and arginine rich splicing factor 2)
  NRAS (mutation) (NRAS proto-oncogene, GTPase)
  KRAS (mutation) (KRAS proto-oncogene, GTPase)
  CBL (mutation) (Cbl proto-oncogene)
  RUNX1 (mutation) (RUNX family transcription factor 1)
  SF3B1 (mutation) (splicing factor 3b subunit 1)
  ZRSR2 (mutation) (zinc finger CCCH-type, RNA binding motif and serine/arginine rich 2)
  U2AF1 (mutation) (U2 small nuclear RNA auxiliary factor 1)
  DNMT3A (mutation) (DNA methyltransferase 3 alpha)
  EZH2 (mutation) (enhancer of zeste 2 polycomb repressive complex 2 subunit)
  TP53 (mutation) (tumor protein p53)
  NPM1 (mutation) (nucleophosmin 1)
  JAK2 (mutation) (Janus kinase 2)
  FLT3 (mutation) (fms related receptor tyrosine kinase 3)

Pathways:
  Spliceosome (hsa03040)

Parent group:
  Myelodysplastic/myeloproliferative neoplasms

Classification:
  Human diseases in ICD-11 classification > 02 Neoplasms > Neoplasms of haematopoietic or lymphoid tissues > Myelodysplastic and myeloproliferative neoplasms > 2A40  Chronic myelomonocytic leukaemia

Cross-references:
  ICD-11: 2A40
  MeSH: D015477

References:
  Patnaik MM and Tefferi A. Chronic myelomonocytic leukemia: 2018 update on diagnosis, risk stratification and management. Am J Hematol 93:824-840 (2018) doi:10.1002/ajh.25104
  Patnaik MM and Tefferi A. Chronic myelomonocytic leukemia: 2016 update on diagnosis, risk stratification, and management. Am J Hematol 91:631-42 (2016) doi:10.1002/ajh.24396
  Patnaik MM and Tefferi A. Cytogenetic and molecular abnormalities in chronic myelomonocytic leukemia. Blood Cancer J 6:e393 (2016) doi:10.1038/bcj.2016.5
  Loghavi S and Khoury JD. Recent Updates on Chronic Myelomonocytic Leukemia. Curr Hematol Malig Rep 13:446-454 (2018) doi:10.1007/s11899-018-0475-5
  Thota S and Gerds AT. Myelodysplastic and myeloproliferative neoplasms: updates on the overlap syndromes. Leuk Lymphoma 59:803-812 (2018) doi:10.1080/10428194.2017.1357179
  Reiter A et al. Molecular basis of myelodysplastic/myeloproliferative neoplasms. Haematologica 94:1634-8 (2009) doi:10.3324/haematol.2009.014001
